# The Delta-Proteobacterial Porin (Delta-Porin) Family (TC 1.B.61)

Transporter Classification Database family. Class 1: Channels/Pores; subclass 1.B: β-Barrel Porins. Superfamily: Outer Membrane Pore-forming Protein I (OMPP-I) Superfamily.

Members of the δ-porin family were retrieved with Blast searches with iterations for families 1.B.31 and 1.B.25. Thus, these proteins may all be in a single superfamily.